Pathway: lipid IV(A) biosynthesis
Organism: Cereibacter sphaeroides (strain ATCC 17025 / ATH 2.4.3) (Rhodobacter sphaeroides)

Class: Glycolipid biosynthesis

Sub-pathway: lipid IV(A) from (3R)-3-hydroxytetradecanoyl-[acyl-carrier-protein] and UDP-N-acetyl-alpha-D-glucosamine
Step 6 of 6: Tetraacyldisaccharide 4'-kinase, gene lpxK (Rsph17025_0060), UniProt A4WNK8, EC 2.7.1.130
  a lipid A disaccharide + ATP = a lipid IVA + ADP + H(+) [RHEA:67840]
  Evidence for the pathway: by sequence model
